Left side:
- (2E,16Z,19Z,22Z,25Z,28Z,31Z)-tetratriacontaheptaenoyl-CoA [(2E,16Z,19Z,22Z,25Z,28Z,31Z)-tetratriacontaheptaenoyl-CoA(4−)]: CHEBI:76506; formula C55H84N7O17P3S, charge -4; SMILES CC/C=C\C/C=C\C/C=C\C/C=C\C/C=C\C/C=C\CCCCCCCCCCCC/C=C/C(=O)SCCNC(=O)CCNC(=O)[C@H](O)C(C)(C)COP(=O)([O-])OP(=O)([O-])OC[C@H]1O[C@@H](n2cnc3c(N)ncnc32)[C@H](O)[C@@H]1OP(=O)([O-])[O-]
- NADPH [NADPH(4−)]: CHEBI:57783; formula C21H26N7O17P3, charge -4; SMILES NC(=O)C1=CN([C@@H]2O[C@H](COP(=O)([O-])OP(=O)([O-])OC[C@H]3O[C@@H](n4cnc5c(N)ncnc54)[C@H](OP(=O)([O-])[O-])[C@@H]3O)[C@@H](O)[C@H]2O)C=CC1
- H(+) [hydron]: CHEBI:15378; formula H, charge 1; SMILES [H+]
Right side:
- (16Z,19Z,22Z,25Z,28Z,31Z)-tetratriacontahexaenoyl-CoA [(16Z,19Z,22Z,25Z,28Z,31Z)-tetratriacontahexaenoyl-CoA(4−)]: CHEBI:74319; formula C55H86N7O17P3S, charge -4; SMILES CC/C=C\C/C=C\C/C=C\C/C=C\C/C=C\C/C=C\CCCCCCCCCCCCCCC(=O)SCCNC(=O)CCNC(=O)[C@H](O)C(C)(C)COP(=O)([O-])OP(=O)([O-])OC[C@H]1O[C@@H](n2cnc3c(N)ncnc32)[C@H](O)[C@@H]1OP(=O)([O-])[O-]
- NADP(+) [NADP(3−)]: CHEBI:58349; formula C21H25N7O17P3, charge -3; SMILES NC(=O)c1ccc[n+]([C@@H]2O[C@H](COP(=O)([O-])OP(=O)([O-])OC[C@H]3O[C@@H](n4cnc5c(N)ncnc54)[C@H](OP(=O)([O-])[O-])[C@@H]3O)[C@@H](O)[C@H]2O)c1
Reaction SMILES (left to right): CC/C=C\C/C=C\C/C=C\C/C=C\C/C=C\C/C=C\CCCCCCCCCCCC/C=C/C(=O)SCCNC(=O)CCNC(=O)[C@H](O)C(C)(C)COP(=O)([O-])OP(=O)([O-])OC[C@H]1O[C@@H](N2C=NC3=C2N=CN=C3N)[C@H](O)[C@@H]1OP(=O)([O-])[O-].NC(=O)C1=CN([C@@H]2O[C@H](COP(=O)([O-])OP(=O)([O-])OC[C@H]3O[C@@H](N4C=NC5=C4N=CN=C5N)[C@H](OP(=O)([O-])[O-])[C@@H]3O)[C@@H](O)[C@H]2O)C=CC1.[H+]>>CC/C=C\C/C=C\C/C=C\C/C=C\C/C=C\C/C=C\CCCCCCCCCCCCCCC(=O)SCCNC(=O)CCNC(=O)[C@H](O)C(C)(C)COP(=O)([O-])OP(=O)([O-])OC[C@H]1O[C@@H](N2C=NC3=C2N=CN=C3N)[C@H](O)[C@@H]1OP(=O)([O-])[O-].NC(=O)C1=CC=C[N+]([C@@H]2O[C@H](COP(=O)([O-])OP(=O)([O-])OC[C@H]3O[C@@H](N4C=NC5=C4N=CN=C5N)[C@H](OP(=O)([O-])[O-])[C@@H]3O)[C@@H](O)[C@H]2O)=C1
Status: approved, chemically balanced.

Literature: PMID:12482854

These participants make up RHEA:39631: (2E,16Z,19Z,22Z,25Z,28Z,31Z)-tetratriacontaheptaenoyl-CoA + NADPH + H(+) = (16Z,19Z,22Z,25Z,28Z,31Z)-tetratriacontahexaenoyl-CoA + NADP(+)
